# hsa-miR-5196-3p

Organism: Mus musculus
Source: miRTarBase
Content: experimentally tested microRNA to target interactions; genes are those of the organism named

Weak evidence from HITS-CLIP聽, PMID 24038734 (1):
- Tecpr2 (tectonin beta-propeller repeat containing 2)
